Text mining of the figure suggests these Homo sapiens genes: BCR, SYK, CD19, GRB2, RAC1, PTEN, CD37, TSC2, BAD, RHEB, GAL, BRCA1, MYC, RBL2, MEI1
Text mining of the figure suggests these Mus musculus genes: Bcr, Syk, tp, Cd19, Grb2, Rac1, cla, Pten, ras, Cd37, Tcl1, Tsc2, Bad, tor, Rheb, Gal, Brca1, Myc, Rbl2, Mei1

Caption: The KEGG pathway diagram of Sanqi acting on the PI3K-AKT signaling pathway. The red mark represents the target of Sanqi acting on the pathway, and the green represents other targets in the pathway. KEGG = Kyoto Encyclopedia of Genes and Genomes, PI3K-Akt = phosphatidylinositol 3’-kinase-Akt.
Paper: Research into the mechanism of intervention of SanQi in endometriosis based on network pharmacology and molecular docking technology. Zhiheng Lin, et al. Medicine (Baltimore). 2022 Sep 16;101(37):e30021. PMC9478308, F6
Pathway figure: Research into the mechanism of intervention of SanQi in endometriosis based on network pharmacology and molecular docking technology
